amlodipine, atorvastatin drug combination
Homo sapiens, Comparative Toxicogenomics Database, MeSH C487936

Amlodipine, atorvastatin drug combination results in increased expression of protein:
- ADIPOQ (PMID 19651449)

Effects on cell and tissue processes:
- amlodipine, atorvastatin drug combination results in decreased regulation of blood pressure, in Cardiovascular System (PMID 18174006, 19651449)
